Reaction: ATP + sn-1,2-Dihexanoylglycerol <-> ADP + Dihexanoyl phosphatidic acid (SABIO-RK)

Dictyostelium discoideum: diacylglycerol kinase (EC 2.7.1.107), dgkA (P34125). Source: Analysis of a novel diacylglycerol kinase from Dictyostelium discoideum: DGKA (PMID 16042397).
  sn-1,2-Dihexanoylglycerol + ATP => ADP + Dihexanoyl phosphatidic acid; rate law Michaelis-Menten; pH 7, 37 °C; Km(sn-1,2-Dihexanoylglycerol) 0.000148 M, kcat 0.07 s^-1, concentration(ATP) 0.0001 M, Vmax 6.667e-07 ± 5e-08 mol s^-1 g^-1, concentration(sn-1,2-Dihexanoylglycerol) 0 to 0.0008 M